Organism: Dictyoglomus thermophilum (strain ATCC 35947 / DSM 3960 / H-6-12)

Sub-pathway: (S)-tetrahydrodipicolinate from L-aspartate
Step 4 of 4: 4-hydroxy-tetrahydrodipicolinate reductase, gene dapB (DICTH_1020), UniProt B5YEB2, EC 1.17.1.8
  (S)-2,3,4,5-tetrahydrodipicolinate + NAD(+) + H2O = (2S,4S)-4-hydroxy-2,3,4,5-tetrahydrodipicolinate + NADH + H(+) [RHEA:35323]
  (S)-2,3,4,5-tetrahydrodipicolinate + NADP(+) + H2O = (2S,4S)-4-hydroxy-2,3,4,5-tetrahydrodipicolinate + NADPH + H(+) [RHEA:35331]
  Location: Cytoplasm
  Evidence for the pathway: by sequence model

Pathway: L-lysine biosynthesis via DAP pathway (amino-acid biosynthesis) in Dictyoglomus thermophilum (strain ATCC 35947 / DSM 3960 / H-6-12).
